RHEA:72059: glycochenodeoxycholate(out) + 2 Na(+)(out) = glycochenodeoxycholate(in) + 2 Na(+)(in)

Left side:
- glycochenodeoxycholate (outside): CHEBI:36252; formula C26H42NO5, charge -1; SMILES C[C@H](CCC(=O)NCC(=O)[O-])[C@H]1CC[C@H]2[C@@H]3[C@H](O)C[C@@H]4C[C@H](O)CC[C@]4(C)[C@H]3CC[C@]12C
- 2 x Na(+) [sodium(1+)] (outside): CHEBI:29101; formula Na, charge 1; SMILES [Na+]
Right side:
- glycochenodeoxycholate (inside): CHEBI:36252; formula C26H42NO5, charge -1; SMILES C[C@H](CCC(=O)NCC(=O)[O-])[C@H]1CC[C@H]2[C@@H]3[C@H](O)C[C@@H]4C[C@H](O)CC[C@]4(C)[C@H]3CC[C@]12C
- 2 x Na(+) [sodium(1+)] (inside): CHEBI:29101; formula Na, charge 1; SMILES [Na+]
Reaction SMILES (left to right): [H][C@@]12C[C@H](O)CC[C@]1(C)[C@@]1([H])CC[C@@]3(C)[C@@]([H])(CC[C@]3([H])[C@H](C)CCC(=O)NCC(=O)[O-])[C@]1([H])[C@H](O)C2.[Na+].[Na+]>>[H][C@@]12C[C@H](O)CC[C@]1(C)[C@@]1([H])CC[C@@]3(C)[C@@]([H])(CC[C@]3([H])[C@H](C)CCC(=O)NCC(=O)[O-])[C@]1([H])[C@H](O)C2.[Na+].[Na+]
Status: approved, transport across a membrane, chemically balanced.

Literature: PMID:9458785
